NUFIP1 (nuclear fragile X mental retardation protein interacting protein 1)
Signalling relations curated in SPIKE. Organism: Homo sapiens.

Interacts with: YWHAZ [PMID 15161933]